# beta-Cyclocitral
KEGG compound C20425
Also called: 2,6,6-Trimethyl-1-cyclohexene-1-carbaldehyde

## Properties
  Formula: C10H16O
  Exact mass: 152.1201
  Mol weight: 152.23

## Classification
  Phytochemical compounds > Terpenoids > Carotenoids and apocarotenoids > Apocarotenoids

## Cross-references
  CAS: 432-25-7
  PubChem: 163312162
  KNApSAcK: C00042278
  PDB-CCD: 6KX[PDBj]
